Pentose and glucuronate interconversion in Shigella sonnei (strain Ss046)

Class: Carbohydrate metabolism

Member: Altronate oxidoreductase, gene uxaB (SSON_1607), UniProt Q3Z1Q7, EC 1.1.1.58
  D-altronate + NAD(+) = keto-D-tagaturonate + NADH + H(+) [RHEA:17813]
  Evidence for the pathway: by sequence model
Member: Uronate isomerase, gene uxaC (SSON_3245), UniProt Q3YXD9, EC 5.3.1.12
  D-glucuronate = D-fructuronate [RHEA:13049]
  aldehydo-D-galacturonate = keto-D-tagaturonate [RHEA:27702]
  Evidence for the pathway: by sequence model
Member: Mannonate dehydratase, gene uxuA (SSON_4477), UniProt Q3YU59, EC 4.2.1.8
  D-mannonate = 2-dehydro-3-deoxy-D-gluconate + H2O [RHEA:20097]
  Cofactors: Fe(2+), Mn(2+)
  Function: Catalyzes the dehydration of D-mannonate.
  Evidence for the pathway: by sequence model
